MNXR205571: reaction in the MetaNetX namespace

Reaction: 13'-carboxy-gamma-tocotrienol [side 1] = 13'-carboxy-gamma-tocotrienol [side 2]
Mass and charge balanced. Transport between compartments.
Compounds:
- 13'-carboxy-gamma-tocotrienol (MNXM33316; chebi:139534), C28H40O4, charge 0, SMILES CC1=C(C)C2=C(C=C1O)CC[C@@](C)(CC/C=C(\C)CC/C=C(\C)CC/C=C(\C)C(=O)O)O2

The same reaction in each source database:
- VMH HMR_6445: 13-carboxy-gama-tocotrienol [endoplasmic reticulum] => 13-carboxy-gama-tocotrienol [cytosol]
- VMH HMR_6446: 13-carboxy-gama-tocotrienol [cytosol] => 13-carboxy-gama-tocotrienol [mitochondrion]
